3-trifluoromethyl-4-nitrophenol
Oncorhynchus mykiss, Comparative Toxicogenomics Database, MeSH C003687

Effects on cell and tissue processes:
- [3-trifluoromethyl-4-nitrophenol results in increased cortisol secretion] which results in increased abundance of Hydrocortisone, in Plasma (PMID 30036372)
- 3-trifluoromethyl-4-nitrophenol results in decreased oxidative phosphorylation, in Liver, Mitochondria, Liver (PMID 21172453)
- 3-trifluoromethyl-4-nitrophenol affects regulation of mitochondrial membrane potential, in Liver, Mitochondria, Liver (PMID 21172453)
